Reaction: Xanthurenic acid + S-Adenosyl-L-methionine <=> 8-Methoxykynurenate + S-Adenosyl-L-homocysteine
KEGG reaction R03955

Equation:
Xanthurenic acid + S-Adenosyl-L-methionine <=> 8-Methoxykynurenate + S-Adenosyl-L-homocysteine

Compounds:
  S-Adenosyl-L-methionine (C00019, C15H22N6O5S)
  S-Adenosyl-L-homocysteine (C00021, C14H20N6O5S)
  Xanthurenic acid (C02470, C10H7NO4)
  8-Methoxykynurenate (C05830, C11H9NO4)

Substrate-product pairs:
  S-Adenosyl-L-methionine / S-Adenosyl-L-homocysteine (RC00003)
  Xanthurenic acid / 8-Methoxykynurenate (RC00392)

Pathways:
  Tryptophan metabolism (map00380)

Enzymes:
  (EC 2.1.1.-)

Orthologs:
  tRNA N(3)-methylcytidine methyltransferase METTL6 (METTL6, K00599): human BUD23, METTL6, HEMK1, METTL2B; Arabidopsis AT1G54650, AT2G26200

Comment:
  O-methyltransferase
